Class: enzyme

Members:
- CYP5A1: TBXAS1 (thromboxane A synthase 1)
- CYP8A1: PTGIS (prostaglandin I2 synthase)
- mPGES1: PTGES (prostaglandin E synthase)
- mPGES2: PTGES2 (prostaglandin E synthase 2)
- cPGES: PTGES3 (prostaglandin E synthase 3)
- L-PGDS: PTGDS (prostaglandin D2 synthase)
- H-PGDS: HPGDS (hematopoietic prostaglandin D synthase)
- AKR1C3: AKR1C3 (aldo-keto reductase family 1 member C3)
- CBR1: CBR1 (carbonyl reductase 1)
- HPGD: HPGD (15-hydroxyprostaglandin dehydrogenase)

Target family: Prostaglandin synthases